Pathway figure: Influence of SCFAs on the relative abundance of enzymes required for the conversion of pyruvate to branched-chain amino acids in P
Paper: Short-Chain Fatty Acids Modulate Metabolic Pathways and Membrane Lipids in Prevotella bryantii B14. Andrej Trautmann, et al. Proteomes. 2020 Dec;8(4):28. PMC7709123, Figure 3
Automatic matches of the figure's words to Homo sapiens gene names (unchecked): ARID4B

Caption: Influence of SCFAs on the relative abundance of enzymes required for the conversion of pyruvate to branched-chain amino acids in P. bryantii B14. This pathway is based on the KEGG pathway (ko00290). Grey boxes indicate the mean relative abundance (n = 3) of the enzymes (including EC numbers close to the arrows) and their detected subunits or copies, as shown by their Uniprot IDs. The color code on the right side displays fold change with respect to the Acet condition, which is set to one. Dotted arrow illustrates an undetected enzyme.
